Positive and negative regulation of osteoclast differentiation
Osteoimmunology: The Crosstalk between T Cells, B Cells, and Osteoclasts in Rheumatoid Arthritis. Mei Yang, et al. Int J Mol Sci. 2024 Mar;25(5). PMC10931770, F2

Positive and negative regulation of osteoclast differentiation. Initially, osteoclast precursors are located in the periosteal vasculature due to high concentrations of S1P. Subsequently, they migrate into the bone cavity in response to varying S1P concentrations and chemokines such as CXCL12 and CX3CL1. Upon reaching their destination, the osteoclast precursors differentiate and mature under the influence of pro-osteoclast genesis factors, including RANKL. (A) RANKL binds to RANK receptors expressed by osteoclast precursors, forming complexes with TRAF6, TAB1, and TAB2. This interaction activates TAK1 and triggers MAPKs and NF-κB cascade signaling. Consequently, activated c-Fos induces the expression of NFATc1. NFATc1 then binds to AP-1, CREB, PU.1, and other targets, including its own promoter, leading to the transcription of various osteoclast-specific genes (such as Ctsk, MMP9, etc.), creating a self-induced closed loop. NFATc1 also induces the transcriptional repressor BLIMP1, which inhibits the generation of anti-osteoclast genes like Irf8, Bcl6, and Mafb. CaMKIV-CREB signaling, PPARγ, PGC1β, and C/EBPα signaling can synergize with NF-κB signaling to induce c-Fos and consequently promote NFATc1 expression. Additionally, SEMA6D enhances osteoclast formation by activating ITAM signaling, followed by CaMKIV-CREB signaling, through the formation of the Plexin-A1-TREM2-dap12 complex. (B) OPG competes with RANKL for binding to RANK, thereby blocking the signals triggered by RANKL in the positive regulatory pathway described above. Notably, Irf8 and Bcl6 directly interact with and inhibit the expression of NFATc1. Furthermore, other transcription factors including ATF4, LRF, and Jdp2 negatively regulate NFATc1. Pax5 inhibits BLIMP1 expression, FcγRIIB inhibits ITAM signaling, and the SEMA3A-nrp1 axis restricts ITAM signaling by segregating Plexin-A1 from TREM2. Additionally, miR-34a acts as a negative regulator of osteoclast differentiation by inhibiting NF-κB signaling. Another receptor for RANKL, lGR4, functions similarly to OPG in blocking RANKL signals

Possible Homo sapiens genes, matched automatically to the figure's text: TRAF6, TAB1, TAB2, CXCL12, CX3CL1, TREM2, EBP, NFATC1, EA3, PAX5, JDP2, ATF4
